Published model iRS1563: Caprolactam degradation
Organism: Zea mays
5 reactions and 9 genes.
The model file names no subsystems; reactions are grouped by the subsystem or pathway that their identifiers have in BiGG, VMH, KEGG or MetaCyc, so a group may be only a fragment of its pathway.

- NADP+ + 6-Hydroxyhexanoic acid ⇌ NADPH + H+ + Adipate semialdehyde in the cytoplasm. 6-Hydroxyhexanoate:NADP+ oxidoreductase, encoded by LOC100283443.
- H2O + N-Cyclohexylformamide → Formate + Cyclohexylamine in the cytoplasm. rxn04749, encoded by LOC100284785.
- H2O + Oxygen + Cyclohexylamine ⇌ NH3 + H2O2 + Cyclohexanone in the cytoplasm. Cyclohexylamine:oxygen oxidoreductase (deaminating), encoded by LOC100282090 and GRMZM2G043291 and GRMZM2G338131 and LOC103652802.
- ATP + CoA + Adipate ⇌ Diphosphate + AMP + H+ + Adipyl-CoA in the cytoplasm. dicarboxylate acyl coa transferase (c6:0), encoded by LOC103646265.
- FAD + Adipyl-CoA ⇌ FADH2 + 5-Carboxy-2-pentenoyl-CoA in the cytoplasm. dicarboxylate acyl-coa dehydrogenase (c6:0), encoded by LOC100280420 or LOC100273876.

Genes: LOC100282090, GRMZM2G043291, GRMZM2G338131, LOC103652802, LOC100283443, LOC100284785, LOC100280420, LOC100273876, LOC103646265